Organism: Homo sapiens

## Subunits
Serine/threonine-protein kinase ATR (ATR, UniProt Q13535), EC 2.7.11.1. Serine/threonine protein kinase which activates checkpoint signaling upon genotoxic stresses such as ionizing radiation (IR), ultraviolet light (UV), or DNA replication stalling, thereby acting as a DNA damage sensor. Recognizes the substrate consensus sequence [ST]-Q. Phosphorylates BRCA1, CHEK1, MCM2, RAD17, RPA2, SMC1 and TP53/p53, which collectively inhibit DNA replication and mitosis and promote DNA repair, recombination and apoptosis. Phosphorylates 'Ser-139' of histone variant H2AX/H2AFX at sites of DNA damage, thereby regulating DNA damage response mechanism. Required for FANCD2 ubiquitination. Critical for maintenance of fragile site stability and efficient regulation of centrosome duplication
Histone deacetylase 2 (HDAC2, UniProt Q92769), EC 3.5.1.98. Forms transcriptional repressor complexes by associating with MAD, SIN3, YY1 and N-COR. Interacts in the late S-phase of DNA-replication with DNMT1 in the other transcriptional repressor complex composed of DNMT1, DMAP1, PCNA, CAF1. Deacetylates TSHZ3 and regulates its transcriptional repressor activity

Enzyme or complex: ATR-HDAC2 complex